TRP Channels in Tumoral Processes Mediated by Oxidative Stress and Inflammation
TRP Channels in Tumoral Processes Mediated by Oxidative Stress and Inflammation. Florentina Piciu, et al. Antioxidants (Basel). 2023 Jul;12(7):1327. PMC10376197, F4

TRP redox channels modulate the migration of cancer cells. (1) ROS inhibits stress fibers and consecutively migration through the downregulating the DLC1/RhoA pathway. (2) Migration mediated by Src kinases. ROS stimulates Src, which in turn phosphorylates TRPV4 and TRPV7. TRPV4 channel contributes to migration via Src-cofilin intracellular pathway, while the TRPV7 kinase domain modulates Src phosphorylation. (3) Ca2+ entry via TRPM2 activates transcription factors HIF-1α1, E2F1, FOXM1, and CREB, which modulate the expression of α and β integrins. The proteins α and β integrin from the focal adhesion complex engage the extracellular matrix (ECM) in cell migration.

Text mining of the figure suggests these Homo sapiens genes: TRPM2, DLC1, TRPV4, SRC, TRPM7
